Nicotinate and nicotinamide metabolism in Acinetobacter baumannii AB5075
Subsystem of Curated model of A. baumannii AB5075 (BioModels MODEL2406250009), a genome-scale metabolic model of Acinetobacter baumannii AB5075. It holds 18 reactions and 18 genes.
The model assigns no subsystems; reactions are grouped by the KEGG pathway of their KEGG reaction, so a group may be only a fragment of its pathway.

1. L-aspartate oxidase (ASPO6), EC 1.4.3.16
   L-Aspartate + O2 -> H+ + Hydrogen peroxide + Iminoaspartate  (cytosol)
   Genes: ABUW_1026
   Rhea 25876, 25877; KEGG R00481; MetaNetX MNXR96094

2. Quinolinate synthase (QULNS), EC 2.5.1.72
   Dihydroxyacetone phosphate + Iminoaspartate -> 2 H2O + Phosphate + Quinolinate  (cytosol)
   Genes: ABUW_3222
   Rhea 25888, 25889; KEGG R04292; MetaNetX MNXR103400

3. Nicotinate-nucleotide diphosphorylase (carboxylating) (NNDPR), EC 2.4.2.19
   2 H+ + 5-Phospho-alpha-D-ribose 1-diphosphate + Quinolinate -> CO2 + Nicotinate D-ribonucleotide + Diphosphate  (cytosol)
   Genes: ABUW_3838
   Rhea 12733, 12734; KEGG R03348; MetaNetX MNXR101980

4. Nicotinate-nucleotide adenylyltransferase (NNATr), EC 2.7.7.18, 2.7.7.1
   ATP + H+ + Nicotinate D-ribonucleotide <-> Deamino-NAD+ + Diphosphate  (cytosol)
   Genes: ABUW_1007
   Rhea 22860, 22861; KEGG R03005; MetaNetX MNXR101978

5. NAD synthase (nh3) (NADS1), EC 6.3.1.5, 6.3.5.1
   ATP + Deamino-NAD+ + Ammonium -> AMP + H+ + NAD+ + Diphosphate  (cytosol)
   Genes: ABUW_3069
   Rhea 21188, 21189; KEGG R00189; MetaNetX MNXR101897

6. Nicotinate-mononucleotide adenylyltransferase (NADS2), EC 6.3.5.1
   ATP + Deamino-NAD+ + L-Glutamine + H2O -> AMP + L-Glutamate + H+ + NAD+ + Diphosphate  (cytosol)
   Genes: ABUW_3069
   Rhea 24384, 24385; KEGG R00257; MetaNetX MNXR97678

7. 5'-nucleotidase (NT5C), EC 3.1.3.5, 3.1.3.-
   H2O + Nicotinate D-ribonucleotide -> Phosphate + Nicotinate D-ribonucleoside  (cytosol)
   Rhea 30935, 30936; KEGG R03346; MetaNetX MNXR102027

8. Nicotinate D-ribonucleotide synthase (ATP) (NICRNS), EC 2.7.1.173
   ATP + Nicotinate D-ribonucleoside -> ADP + H+ + Nicotinate D-ribonucleotide  (cytosol)
   Genes: ABUW_0875
   Rhea 25568, 25569; KEGG R03347; MetaNetX MNXR101960

9. NAD diphosphatase (NADDP), EC 3.6.1.9, 3.6.1.22
   H2O + NAD+ -> AMP + 2 H+ + NMN  (cytosol)
   Genes: ABUW_2843 or ABUW_3127
   Rhea 11800, 11801; KEGG R00103; MetaNetX MNXR101861

10. Nicotinamide-nucleotide adenylyltransferase (NMNAT), EC 2.7.7.18, 2.7.7.1
   ATP + H+ + NMN -> NAD+ + Diphosphate  (cytosol)
   Genes: ABUW_1007
   Rhea 21360, 21361; KEGG R00137; MetaNetX MNXR95841

11. Nicotinamide ribonucleotide phosphohydrolase (NMNHYD), EC 3.1.3.5, 3.1.3.-
   H2O + NMN -> Phosphate + N Ribosylnicotinamide  (cytosol)
   Genes: ABUW_0875
   Rhea 30815, 30816; KEGG R02323; MetaNetX MNXR101970

12. Ribosylnicotinamide kinase (RNMK), EC 2.7.1.22
   ATP + N Ribosylnicotinamide -> ADP + H+ + NMN  (cytosol)
   Genes: ABUW_3075
   Rhea 14017, 14018; KEGG R02324; MetaNetX MNXR104069

13. NAD kinase (NADK), EC 2.7.1.23
   ATP + NAD+ -> ADP + H+ + NADP+  (cytosol)
   Genes: ABUW_1359
   Rhea 18629, 18630; KEGG R00104; MetaNetX MNXR101882

14. NAD nucleosidase (NADN), EC 3.5.1.-, 3.2.2.5, 3.2.2.6
   H2O + NAD+ -> ADPribose + H+ + Nicotinamide  (cytosol)
   Rhea 16301, 16302; KEGG R00102; MetaNetX MNXR101888

15. NMN synthetase (NMNS), EC 2.4.2.12
   H+ + Nicotinamide + 5-Phospho-alpha-D-ribose 1-diphosphate -> NMN + Diphosphate  (cytosol)
   Genes: ABUW_1943
   Rhea 16149, 16150; KEGG R01271; MetaNetX MNXR101911

16. Nicotinamidase (NNAM), EC 3.5.1.19
   H2O + Nicotinamide -> Nicotinate + Ammonium  (cytosol)
   Genes: ABUW_0176 or ABUW_0062 or ABUW_0206
   Rhea 14545, 14546; KEGG R01268; MetaNetX MNXR101977

17. Nicotinic acid mononucleotide pyrophosphorylase (NAMNPP), EC 6.3.4.21
   ATP + H2O + Nicotinate + 5-Phospho-alpha-D-ribose 1-diphosphate -> ADP + Nicotinate D-ribonucleotide + Phosphate + Diphosphate  (cytosol)
   Genes: ABUW_0101
   Rhea 36163, 36164; KEGG R01724; MetaNetX MNXR101909

18. NAD transhydrogenase (NADTRHD), EC 1.6.1.3, 1.6.1.1, 1.6.1.2
   NAD+ + NADPH -> NADH + NADP+  (cytosol)
   Genes: ABUW_3314 or ABUW_1229 or (ABUW_3312 and ABUW_3314)
   Rhea 11692, 11693; KEGG R00112; MetaNetX MNXR101898